# Guanylate cyclase (UniProt O77690, BMDBP01122)

Organism: Bos taurus
Type: enzyme
General function: Signal transduction mechanisms

## Associated metabolites
Pyrophosphate; Cyclic GMP